Caption: Schematic diagram of the various interaction sites of TRPV1 and the mechanism underlying the neuroprotective effect of naringin in the pain pathway: (A) one subunit of TRPV1 has six transmembrane domains (yellow) and a pore loop (S5–S6). TRPV1 can function only when these four subunits form a tetramer. The light blue circle is the location where the proton binds to TRPV1. The pepper-shaped symbol is the site where vanilloids such as capsaicin bind. The star shape is the binding site of naringin found in our present study. (B) The pain transmission pathway. The signal transduction process of pain involves three stages. Electrical signals are transmitted from the first-order neurons (yellow neurons) to the third-order neurons (red neurons), and finally, the brain perceives the pain. The blue receptor symbol is TRPV1 and marks the tissue location where it is expressed. (C) Naringin has a cytoprotective effect mediated through inhibition of neuronal hyperexcitation and oxidative stress via TRPV. The death of neuronal cells remains a permanent error in the signaling system, resulting in neuropathic pain. GSH is glutathione, MDA is malondialdehyde, SOD is superoxide dismutase, CAT is catalase, and GST is glutathione-S-transferase.
Paper: Antioxidative and Analgesic Effects of Naringin through Selective Inhibition of Transient Receptor Potential Vanilloid Member 1. Sanung Eom, et al. Antioxidants (Basel). 2022 Jan;11(1):64. PMC8773328, F1
Pathway figure: Antioxidative and Analgesic Effects of Naringin through Selective Inhibition of Transient Receptor Potential Vanilloid Member 1
